Organism: Thermoplasma acidophilum (strain ATCC 25905 / DSM 1728 / JCM 9062 / NBRC 15155 / AMRC-C165)

Sub-pathway: 5-amino-1-(5-phospho-D-ribosyl)imidazole from N(2)-formyl-N(1)-(5-phospho-D-ribosyl)glycinamide
Step 1 of 2: Phosphoribosylformylglycinamidine synthase subunit PurL, gene purL (Ta1066), UniProt Q9HJA4, EC 6.3.5.3
  N(2)-formyl-N(1)-(5-phospho-beta-D-ribosyl)glycinamide + L-glutamine + ATP + H2O = 2-formamido-N(1)-(5-O-phospho-beta-D-ribosyl)acetamidine + L-glutamate + ADP + phosphate + H(+) [RHEA:17129]
  Location: Cytoplasm
  Function: Part of the phosphoribosylformylglycinamidine synthase complex involved in the purines biosynthetic pathway. Catalyzes the ATP-dependent conversion of formylglycinamide ribonucleotide (FGAR) and glutamine to yield formylglycinamidine ribonucleotide (FGAM) and glutamate. The FGAM synthase complex is composed of three subunits. PurQ produces an ammonia molecule by converting glutamine to glutamate. PurL transfers the ammonia molecule to FGAR to form FGAM in an ATP-dependent manner. PurS interacts with PurQ and PurL and is thought to assist in the transfer of the ammonia molecule from PurQ to PurL.
  Evidence for the pathway: by sequence model
Step 1 of 2: Phosphoribosylformylglycinamidine synthase subunit PurQ, gene purQ (Ta1318), UniProt Q9HIM1, EC 6.3.5.3, 3.5.1.2
  N(2)-formyl-N(1)-(5-phospho-beta-D-ribosyl)glycinamide + L-glutamine + ATP + H2O = 2-formamido-N(1)-(5-O-phospho-beta-D-ribosyl)acetamidine + L-glutamate + ADP + phosphate + H(+) [RHEA:17129]
  L-glutamine + H2O = L-glutamate + NH4(+) [RHEA:15889]
  Location: Cytoplasm
  Evidence for the pathway: by sequence model
Step 2 of 2: Phosphoribosylformylglycinamidine cyclo-ligase, gene purM (Ta0090), UniProt Q9HLY3, EC 6.3.3.1
  2-formamido-N(1)-(5-O-phospho-beta-D-ribosyl)acetamidine + ATP = 5-amino-1-(5-phospho-beta-D-ribosyl)imidazole + ADP + phosphate + H(+) [RHEA:23032]
  Location: Cytoplasm
  Evidence for the pathway: by sequence model

Sub-pathway: 5-amino-1-(5-phospho-D-ribosyl)imidazole-4-carboxamide from 5-amino-1-(5-phospho-D-ribosyl)imidazole-4-carboxylate
Step 1 of 2: Phosphoribosylaminoimidazole-succinocarboxamide synthase, gene purC (Ta0309), UniProt Q9HLC0, EC 6.3.2.6
  5-amino-1-(5-phospho-D-ribosyl)imidazole-4-carboxylate + L-aspartate + ATP = (2S)-2-[5-amino-1-(5-phospho-beta-D-ribosyl)imidazole-4-carboxamido]succinate + ADP + phosphate + 2 H(+) [RHEA:22628]
  Evidence for the pathway: by sequence model

Pathway: IMP biosynthesis via de novo pathway (purine metabolism) in Thermoplasma acidophilum (strain ATCC 25905 / DSM 1728 / JCM 9062 / NBRC 15155 / AMRC-C165).
